MNXR175699: R304-RXN.c

Reaction: D-glyceraldehyde 3-phosphate (MNXM1372045) + Oxidized-ferredoxins (MNXM588581) = Reduced-ferredoxins (MNXM681091) + (2R)-3-phosphoglycerate (MNXM727604)
Not balanced or not checked.
Compounds:
- D-glyceraldehyde 3-phosphate (MNXM1372045; chebi:59776), C3H5O6P, charge -2, SMILES O=C[C@H](O)COP(=O)([O-])[O-]
- Oxidized-ferredoxins (MNXM588581; seedM:cpd27757), Fe2S2*8, charge 6, SMILES [*][*][Fe+3]1([*][*])S[Fe+3]([*][*])([*][*])S1
- Reduced-ferredoxins (MNXM681091; seedM:cpd28082), Fe2S2*8, charge 5, SMILES [*][*][Fe+2]1([*][*])S[Fe+3]([*][*])([*][*])S1
- (2R)-3-phosphoglycerate (MNXM727604; chebi:58272), C3H4O7P, charge -3, SMILES O=C([O-])[C@H](O)COP(=O)([O-])[O-]

The same reaction in each source database:
- ModelSEED rxn20705 (R304-RXN.c): Glyceraldehyde3-phosphate + Oxidized-ferredoxins = 3-Phosphoglycerate + Reduced-ferredoxins
